Curated chemical-gene interactions, Comparative Toxicogenomics Database
Organism: Oryzias latipes

The compound results in increased activity of protein:
- ESR1 (PMID 22000336)

The compound results in increased expression of mRNA:
- OL-VIT1 (PMID 16323805)

Compound: Estriol (MeSH D004964)
